# APOB
Type: protein
Organism: Homo sapiens
Identifier: P04114
Protein name: Apolipoprotein B-100

Targets:
- APOB up-regulates LDL_assembly (phenotype) (indirect). PMID 23721961
- APOB up-regulates VLDL_assembly (phenotype) (indirect). PMID 23721961
- APOB up-regulates LDLR by binding. PMID 11986215